Organism: Homo sapiens

Regulation collected from pathway and interaction resources:
FOXP3 (Forkhead box protein P3) regulates transcription of [this gene product] [HTRIdb; PMID 20554955]
hsa-miR-708 targets the mRNA of [this gene product] [miRTarBase; PMID 22573352]

Intercellular roles and location: intracellular, plasma membrane, transmembrane

Target: TMEM88
Identifier: Q6PEY1
Protein name: Transmembrane protein 88